Text mining of the figure suggests these Homo sapiens genes: CD8A, CD8B, CD4, PDCD1, RPL17, IRF6, JAK1, JAK2, JAK3, TYK2, IL6, SOAT1, STAT1, STAT2, STAT3, STAT4, STAT6, STAT5A, STAT5B, IL12A, IL12B, ADHFE1, NELFCD, IGKV2D-29

Caption: Microbial metabolites promote the transformation of the TME from a 'cold' environment to a 'hot' environment, enhancing the efficacy of immunotherapy. When used alone, UroA can reduce the number of M2 macrophages in the TME, increase the infiltration of CD4+ T cells and CD8+ T cells, and downregulate the expression of PD-1 on CD8+ T cells. SCFAs can directly reduce the accumulation of tumor-specific and memory T cells, increase the proportion of Tregs and inhibit the efficacy of immunotherapy. LPS promotes the secretion of IL-6 by tumor cells, activates the JAK/STAT signaling pathway and reduces efficacy of immunotherapy. LPS and butyric acid respectively promote and inhibit the secretion of IL-12 by M1 macrophages, affecting the differentiation of CD8+ T cells and CD4+ T cells, and regulating the infiltration of Tregs. Adenosine, in the presence of exogenous IFN-γ, binds to A2AR on CD4+ T cells, promoting the accumulation of memory T cells. The figure was created using BioRender.com. TME, tumor microenvironment; UroA, urolithin A; PD-1, programmed cell death protein 1; SCFAs, short-chain fatty acids; Treg, regulatory T cell; LPS, lipopolysaccharide; IL, interleukin; IFN, interferon; A2AR, adenosine A2A receptor
Paper: Microbial metabolites affect tumor progression, immunity and therapy prediction by reshaping the tumor microenvironment (Review). Yuhang Zhou, et al. Int J Oncol. 2024 Jul;65(1). PMC11173369, F4
Pathway figure: Microbial metabolites promote the transformation of the TME from a 'cold' environment to a 'hot' environment, enhancing the efficacy of immunotherapy
